Formoterol fumarate hydrate (JP19)
KEGG drug D05277
Also called: Formoterol fumarate dihydrate; Atock (TN); Foradil (TN)

Properties
* Formula: (C19H24N2O4)2. C4H4O4. 2H2O
* Exact mass: 840.3793
* Mol weight: 840.91

Efficacy
* Bronchodilator, beta2-Adrenergic receptor agonist

Diseases
* Chronic obstructive pulmonary disease

Targets
* ADRB2

Pathways of the targets
* Calcium signaling pathway (hsa04020)
* cAMP signaling pathway (hsa04024)
* Neuroactive ligand-receptor interaction (hsa04080)

Metabolism
* Enzyme: UGT

Class
* Cardiovascular agent
* DG01456  Adrenergic receptor agonist
* DG01455  beta-Adrenergic receptor agonist
* DG01452  beta2-Adrenergic receptor agonist
* Metabolizing enzyme substrate
* DG02924  UGT substrate

Classification
* Anatomical Therapeutic Chemical (ATC) classification > R RESPIRATORY SYSTEM > R03 DRUGS FOR OBSTRUCTIVE AIRWAY DISEASES > R03A ADRENERGICS, INHALANTS > R03AC Selective beta-2-adrenoreceptor agonists > R03AC13 Formoterol
* Anatomical Therapeutic Chemical (ATC) classification > R RESPIRATORY SYSTEM > R03 DRUGS FOR OBSTRUCTIVE AIRWAY DISEASES > R03C ADRENERGICS FOR SYSTEMIC USE > R03CC Selective beta-2-adrenoreceptor agonists > R03CC15 Formoterol
* USP drug classification > Respiratory Tract/Pulmonary Agents > Bronchodilators, Sympathomimetic > Formoterol
* Therapeutic category of drugs in Japan > 2  Agents affecting individual organs > 22  Respiratory organ agents > 225  Bronchodilators > 2259  Others
* Drug groups > Cardiovascular agent > DG01456  Adrenergic receptor agonist > DG01455  beta-Adrenergic receptor agonist > DG01452  beta2-Adrenergic receptor agonist > DG01052  Formoterol
* Drug groups > Metabolizing enzyme substrate > DG02924  UGT substrate > DG01052  Formoterol
* Target-based classification of drugs > G Protein-coupled receptors > Rhodopsin family > Adrenaline > ADRB2
* Drugs listed in the Japanese Pharmacopoeia > Chemicals
* Drug metabolizing enzymes and transporters [br08309.html] > Drug metabolizing enzymes

Comment
* Phenethylamine derivative
* Therapeutic category: 2259
* ATC code: R03AC13 R03CC15
* Chemical structure group: DG01052
* Product (DG01052): D01373<US> D05277<JP/US>
* Product (mixture): D09595<JP/US> D10295<US> D10506<JP> D11036<JP/US> D11584<JP/US>

Cross-references
* PubChem: 17398265
* LigandBox: D05277
